Biosynthesis of dutomycin in Streptomyces minoensis

Organism: Streptomyces minoensis (NCBI taxon 67329)
Biosynthetic class: PKS
Locus: KP710956.1
Annotation: completeness unknown, quality questionable.

Compounds
dutomycin: C44H54O17, 854.3361 Da; SMILES CCC[C@@H](C)\C=C(\C)C(=O)OC1C(C)OC(CC1(C)O)OC1CCC(O[C@@H]2C(O)=C(C(C)=O)C(=O)[C@@]3(O)C(=O)C4=C(O)C5=C(C(C)=C4C[C@@]23O)C(=O)C(OC)=CC5=O)OC1C; bioactivity: antibacterial, cytotoxic; database ids npatlas:NPA07234

Genes, in cluster order
AKD43489.1 (133 aa, - strand): hypothetical protein
AKD43490.1 (345 aa, - strand): NADPH-quinone reductase. predicted role: biosynthetic, additional; domain order PKS_ER
AKD43491.1 (313 aa, + strand): LysR family transcriptional regulator. predicted role: regulatory
AKD43492.1 (396 aa, - strand): acyl-CoA dehydrogenase. predicted role: biosynthetic, additional; domains Acyl-CoA_dh_N, Acyl-CoA_dh_M, Acyl-CoA_dh_1
dutS9 (AKD43493.1; 310 aa, - strand): NAD-dependent epimerase/dehydratase. predicted role: biosynthetic, additional
dutS7 (AKD43494.1; 201 aa, - strand): dTDP-4-dehydrorhamnose 3,5-epimerase. predicted role: biosynthetic, additional; domains dTDP_sugar_isom
dutO4 (AKD43495.1; 507 aa, - strand): Monooxygenase. predicted role: biosynthetic, additional
dutO2 (AKD43496.1; 542 aa, + strand): Monooxygenase. predicted role: biosynthetic, additional; domains DAO
dutJ (AKD43498.1; 251 aa, + strand): 3-Ketoacyl-(acyl-carrier-protein) reductase. predicted role: biosynthetic, additional; domain order PKS_KR
dutD (AKD43497.1; 309 aa, + strand): Aromatase. predicted role: biosynthetic, additional; domain order Polyketide_cyc2
dutL (AKD43499.1; 495 aa, + strand): Acyl-CoA ligase. predicted role: biosynthetic, additional; domain order AMP-binding
dutO3 (AKD43500.1; 95 aa, + strand): Monooxygenase
dutE (AKD43501.1; 150 aa, - strand): Cyclase
dutMT2 (AKD43502.1; 350 aa, - strand): O-Methyltransferase. predicted role: biosynthetic, additional
dutF (AKD43503.1; 261 aa, - strand): Cyclase
dutO1 (AKD43504.1; 407 aa, - strand): Monooxygenase. predicted role: biosynthetic, additional; domains DAO
dutI (AKD43505.1; 259 aa, - strand): Ketoreductase. predicted role: biosynthetic, additional; domain order PKS_KR
dutMT1 (AKD43506.1; 337 aa, + strand): Methtyltransferase. predicted role: biosynthetic, additional
dutK (AKD43507.1; 270 aa, - strand): SARP family regulator. predicted role: regulatory
dutS2 (AKD43508.1; 326 aa, - strand): NDP-glucose 4,6-dehydratase. predicted role: biosynthetic, additional; domain order NAD_binding_4
dutS1 (AKD43509.1; 354 aa, - strand): NDP-glucose synthase. predicted role: biosynthetic, additional; domains NTP_transf_3
dutP (AKD43510.1; 470 aa, - strand): Biotin carboxylase. predicted role: biosynthetic, additional; domains ATP-grasp, Dala_Dala_lig_C
dutN (AKD43511.1; 175 aa, - strand): Acetyl-CoA carboxylase
dutM (AKD43537.1; 565 aa, - strand): acetyl-CoA carboxylase. predicted role: biosynthetic, additional
dutC (AKD43512.1; 85 aa, - strand): Acyl carrier protein. predicted role: biosynthetic, additional; domain order ACP
dutB (AKD43513.1; 407 aa, - strand): Chain length factor. predicted role: biosynthetic; domain order PKS_KS(Iterative-KS)
dutA (AKD43514.1; 417 aa, - strand): Ketoacyl synthase. predicted role: biosynthetic; domain order PKS_KS(Iterative-KS)
dutS3 (AKD43515.1; 476 aa, + strand): NDP-hexose 2,3-dehydratase
dutS4 (AKD43516.1; 332 aa, + strand): NDP-hexose 3-ketoreductase. predicted role: biosynthetic, additional
dutQ (AKD43517.1; 200 aa, + strand): Flavin reductase. predicted role: biosynthetic, additional
dutR (AKD43518.1; 384 aa, + strand): Acyl-CoA dehydrogenase. predicted role: biosynthetic, additional; domains Acyl-CoA_dh_1
dutS5 (AKD43519.1; 431 aa, - strand): NDP-hexose 3,4-dehydratase. predicted role: biosynthetic, additional; domains DegT_DnrJ_EryC1
dutS6 (AKD43520.1; 316 aa, - strand): NDP-4-keto-6-deoxyhexose reductase. predicted role: biosynthetic, additional; domain order PKS_KR
dutGT1 (AKD43521.1; 394 aa, - strand): Glycosyltransferase. predicted role: biosynthetic, additional; domains MGT
dutG (AKD43522.1; 2176 aa, - strand): Type I polyketide synthase. predicted role: biosynthetic; domain order PKS_KS(Hybrid-KS) - PKS_AT - PKS_DH - PKS_ER - PKS_KR - PKS_PP
dutH (AKD43523.1; 345 aa, - strand): ACP shuttle-type acyltransferase. predicted role: biosynthetic; domains ksIII
dutT (AKD43524.1; 309 aa, + strand): ABC transporter. predicted role: transport
dutU (AKD43525.1; 268 aa, + strand): ABC transporter. predicted role: transport
dutGT2 (AKD43526.1; 382 aa, + strand): Glycosyltransferase. predicted role: biosynthetic, additional; domains MGT
dutV (AKD43527.1; 1064 aa, - strand): SARP family transcriptional regulator. predicted role: regulatory
dutS8 (AKD43528.1; 410 aa, - strand): NDP-hexose 3-C-methyltransferase
dutW (AKD43529.1; 326 aa, - strand): Carbohydrate kinase. predicted role: biosynthetic, additional
dutX (AKD43530.1; 387 aa, - strand): S-Adenosylmethionine synthase
AKD43531.1 (518 aa, - strand): Copper oxidase
AKD43532.1 (149 aa, - strand): Hypothetical protein
AKD43533.1 (310 aa, + strand): Acetyltransferase. predicted role: biosynthetic, additional; domains PF00561, Abhydrolase_6
AKD43534.1 (217 aa, + strand): TetR family transcriptional regulator. predicted role: regulatory
AKD43535.1 (241 aa, - strand): Membrane protein
AKD43536.1 (73 aa, - strand): Cobalt transporter

References: PMID 27195476